A compound

Properties:
* Formula: C12H4Cl6
* Exact mass: 357.8444
* Mol weight: 360.87

Pathways:
* Dioxin degradation (map00621)

Classification:
* Endocrine disrupting compounds > Dioxins and dioxin-like compounds > Mono-ortho PCBs

The compound described above: 2,3,3',4,4',5'-Hexachlorobiphenyl
KEGG compound C18121
Also called: PCB 157

Cross-references:
* CAS: 69782-90-7
* PubChem: 96024338
* ChEBI: 81523
* NIKKAJI: J126.400A
